Text mining of the figure suggests these Mus musculus genes: Chat, Ad, Tspo

Caption: (1) Beta-amyloid oligomers and their subsequent deposition in plaque fuel neuroinflammation, leading microglia to produce chemokines that lure monocytes into the brain. The chemotaxis process is regulated, among other players, by the TSPO, expressed by monocytes and well-known markers of activated microglia. (2) Besides entering the blood–brain barrier, peripheral monocytes produce proinflammatory cytokines that represent the afferent arm of the “inflammatory reflex”. (3) The efferent arm of this reflex is known as the “cholinergic anti-inflammatory pathway” (CAIP) and is represented by a vagal efflux indirectly stimulating the activation of the α7-nicotinic cholinergic receptor (α 7nAChR) expressed by peripheral monocytes and shutting off inflammasome and cytokine production. Created with BioRender.com.
Paper: Blood-Based Biomarkers of Neuroinflammation in Alzheimer’s Disease: A Central Role for Periphery?. Federica Angiulli, et al. Diagnostics (Basel). 2021 Sep;11(9):1525. PMC8464786, F1
Pathway figure: Blood-Based Biomarkers of Neuroinflammation in Alzheimer’s Disease: A Central Role for Periphery?
